Protein: Syk (spleen tyrosine kinase)
Species: Mus musculus
Database: PhosphoSitePlus regulatory sites
Protein type: EC 2.7.10.2; KINASE; Kinase, protein; Protein kinase, TK; Protein kinase, tyrosine (non-receptor)
UniProt: P48025

Modified sites with a known effect (8):
- Y130 phosphorylation: KENLIREyVKQTWNL | function: molecular association, regulation; protein conformation | protein binding: FCER1G (disrupted); ITGAM (disrupted); Bcr (disrupted) | PMID 18689684; 30051939; 31216232
- Y290 phosphorylation: IISRIKSySFPKPGH | function: intracellular localization | PMID 20956537
- S291 phosphorylation: ISRIKSYsFPKPGHK | function: molecular association, regulation | protein binding: PHB (induced) | PMID 20956537
- Y317 phosphorylation: STVSFNPyEPTGGPW | function: molecular association, regulation; enzymatic activity, inhibited; protein conformation; phosphorylation | process: endocytosis, altered; transcription, altered; signaling pathway regulation | protein binding: CBL (induced); PIK3R1 (induced) | PMID 12077122; 15536084; 15576379; 9820500
- Y342 phosphorylation: LPMDTEVyESPYADP | function: molecular association, regulation; phosphorylation; enzymatic activity, induced | process: endocytosis, altered; cell motility, altered; cell adhesion, altered; signaling pathway regulation | protein binding: FGR (induced) | note: Mutant Y342F/346F Syc showed less efficient FcERI-induced degranulation, and delayed calcium influx.  ; induces AKT/ERK phosphorylation and GPVI-mediated signaling; AKT phosphorylation | PMID 11672534; 12077122; 15536084; 15576379; 27609517; 35753354
- Y346 phosphorylation: TEVYESPyADPEEIR | function: molecular association, regulation; enzymatic activity, inhibited; phosphorylation; enzymatic activity, induced | process: endocytosis, altered; cell motility, altered; cell adhesion, altered; signaling pathway regulation | protein binding: FGR (induced) | note: Mutant Y342F/346F Syc showed less efficient FcERI-induced degranulation, and delayed calcium influx.  ; inhibits phosphorylation of itself at Y342 and of LAT and PLCG2, thus inhibiting GPVI-mediated signaling; AKT phosphorylation | PMID 11672534; 12077122; 15536084; 15576379; 27609517; 37268160
- Y519 phosphorylation: ALRADENyYKAQTHG | domain PK_Tyr_Ser-Thr | function: enzymatic activity, inhibited; phosphorylation; enzymatic activity, induced | process: transcription, induced | PMID 27609517; 33761438; 35196496; 36166754; 36252040
- Y520 phosphorylation: LRADENYyKAQTHGK | domain PK_Tyr_Ser-Thr | function: enzymatic activity, inhibited; phosphorylation; enzymatic activity, induced | process: transcription, induced | PMID 27609517; 33761438; 35196496; 36166754; 36252040
